Organism: Homo sapiens

Regulation collected from pathway and interaction resources:
1. HIF1A (Hypoxia-inducible factor 1-alpha) regulates transcription of [this gene product] [HTRIdb; PMID 19828020]
2. Binding partners, no direction known: IRF7 [HINT, InnateDB, IntAct; PMID 21903422, 30833792]

Intercellular roles and location: intracellular

Target: TRMT61B
Identifier: Q9BVS5
Protein name: tRNA (adenine(58)-N(1))-methyltransferase, mitochondrial